MNXR203071: reaction in the MetaNetX namespace

Reaction: (20S)-19,20-dihydrovomilenine + NADP(+) = H(+) + vomilenine + NADPH
Mass and charge balanced.
Compounds:
- (20S)-19,20-dihydrovomilenine (MNXM1411087; chebi:230482), C21H24N2O3, charge 0, SMILES CC[C@H]1[C@@H]2C[C@H]3C4=NC5=C(C=CC=C5)[C@]45C[C@@H](C2[C@H]5OC(C)=O)N3[C@@H]1O
- NADP(+) (MNXM5; chebi:58349), C21H25N7O17P3, charge -3, SMILES NC(=O)C1=CC=C[N+]([C@@H]2O[C@H](COP(=O)([O-])OP(=O)([O-])OC[C@H]3O[C@@H](N4C=NC5=C4N=CN=C5N)[C@H](OP(=O)([O-])[O-])[C@@H]3O)[C@@H](O)[C@H]2O)=C1
- H(+) (MNXM1; mnx:PROTON), H, charge 1, SMILES [H+]
- vomilenine (MNXM726775; chebi:16408), C21H22N2O3, charge 0, SMILES C/C=C1/[C@@H](O)N2[C@H]3C[C@@H]1C1[C@@H](OC(C)=O)[C@@]4(C[C@@H]12)C3=NC1=C4C=CC=C1
- NADPH (MNXM738702; chebi:57783), C21H26N7O17P3, charge -4, SMILES NC(=O)C1=CN([C@@H]2O[C@H](COP(=O)([O-])OP(=O)([O-])OC[C@H]3O[C@@H](N4C=NC5=C4N=CN=C5N)[C@H](OP(=O)([O-])[O-])[C@@H]3O)[C@@H](O)[C@H]2O)C=CC1

The same reaction in each source database:
- Rhea 79635: (20S)-19,20-dihydrovomilenine + NADP(+) = vomilenine + NADPH + H(+)
